Odf4 (MGI:MGI:2182079)
Organism: Mus musculus
Type: Gene Ontology causal activity model

Annotated activities:
- Odf4 has no recorded molecular function [GO_REF:0000015]
- Odf4 has no recorded biological process [GO_REF:0000015]
Other statements:
- Odf4 (located in motile cilium (part of sperm)) [PMID 12079992]
- Odf4 (located in outer dense fiber) [PMID 12079992]